ginsenoside Rb1 (cpd25618) in ModelSEED biochemistry

formula C54H92O23, charge 0, mass 1108.0; SMILES CC(C)=CCCC(C)(O[C@@H]1O[C@H](CO[C@@H]2O[C@H](CO)[C@@H](O)[C@H](O)[C@H]2O)[C@@H](O)[C@H](O)[C@H]1O)[C@H]1CC[C@]2(C)[C@@H]1[C@H](O)C[C@@H]1[C@@]3(C)CC[C@H](O[C@@H]4O[C@H](CO)[C@@H](O)[C@H](O)[C@H]4O[C@@H]4O[C@H](CO)[C@@H](O)[C@H](O)[C@H]4O)C(C)(C)[C@@H]3CC[C@]12C; InChIKey GZYPWOGIYAIIPV-JBDTYSNRSA-N

Synonyms: (20S)-ginsenoside Rb1; (3beta,12beta)-20-[(6-O-beta-D-glucopyranosyl-beta-D-glucopyranosyl)oxy]-12-hydroxydammar-24-en-3-yl 2-O-beta-D-glucopyranosyl-beta-D-glucopyranoside; (3beta,12beta)-20-{[6-O-(beta-D-glucopyranosyl)-beta-D-glucopyranosyl]oxy}-12-hydroxydammar-24-en-3-yl 2-O-beta-D-glucopyranosyl-beta-D-glucopyranoside; 2-O-beta-glucopyranosyl-(3beta,12beta)-20-((6-O-beta-D-glucopyranosyl-beta-D-glucopyranosyl)oxy)-12-hydroxydammar-24-en-3-yl-beta-D-glucopyranoside; 20(S)-ginsenoside Rb1; 3beta-[beta-D-glucopyranosyl-(1->2)-beta-D glucopyranosyloxy]-20-[beta-D-glucopyranosyl-(1->2)-beta-D glucopyranosyloxy]dammar-24-en-12beta-ol; GS-Rb1; GSRb1

MetaCyc CPD-9250; ChEBI 67989

Formed in:
- ginsenoside Rd + UDP-GLUCOSE <=> UDP + H+ + ginsenoside Rb1 (rxn25213, EC 2.4.1.-)
- UDP-glucose + ginsenoside Rd <=> UDP + H+ + ginsenoside Rb1 (rxn37377, EC 2.4.1.-, 2.4.1.314)
Consumed in:
- H2O + ginsenoside Rb1 <=> beta-D-Glucose + gypenoside XVII (rxn21422)
- H2O + ginsenoside Rb1 <=> beta-D-Glucose + ginsenoside Rd (rxn21423, EC 2.3.1.-)
- H2O + ginsenoside Rb1 <=> D-Glucose + ginsenoside Rd (rxn41875)
- 2 H2O + ginsenoside Rb1 => 2 D-Glucose + gypenoside LXXV (rxn44046)
- H2O + ginsenoside Rb1 => D-Glucose + gypenoside XVII (rxn45030)
- 2 H2O + ginsenoside Rb1 => 2 D-Glucose + 20(S)-ginsenoside Rg3 (rxn47164, EC 3.2.1.192)
- 3 H2O + ginsenoside Rb1 => 3 D-Glucose + (3beta,12beta)-3,12-dihydroxydammar-24-en-20-yl beta-D-glucopyranoside (rxn47813)
- 2 H2O + ginsenoside Rb1 => 2 D-Glucose + ginsenoside F2 (rxn48113)